methyl cellosolve
Rattus norvegicus, Comparative Toxicogenomics Database, MeSH C005219

Methyl cellosolve results in increased expression of mRNA:
- Aacs, Abhd13, Adam19, Adam6, Adipor2, Agtpbp1, Ahnak, Akr1c14, Alg13, Ankrd13c, Anp32e, Anxa3, Anxa7, Ap1s3, Armcx5, Arpp19, Atg7, Atrip, Bag3, Bnip3, C1galt1c1, Caprin1, Carmil1, Ccdc32, Ccn2, Cdc14b, Chmp1a, Chmp4b, Cnot6, Cstf2, Ctnnal1, Ctsl, Cul4b, Dbnl, Det1, Dmrtc1a, Dnajc18, Dram2, Dync1i1, Ehd3, Epha7, Etf1, Etfrf1, Exoc1, Fbxl7, Fndc3b, Fndc3c1, Fzr1, Galnt1, Gas2l1, Gnai1, Gng10, Gnpat, Golm1, Gtf2a1, Il24, Ipo5, Irag2, Itga6, Itgb1, Jade1, Katnb1, Kif21a, Krt19, Laptm4a, Lats2, Lgr4, Lman1, Lrrc10b, Lrrc56, Lyst, Maoa, Mapre1, Mcm10, Me2, Mllt3, Mob1b, Mrc1, Msmo1, Myo9a, Nacc1, Ncald, Nedd4, Nfs1, Ninj1, Nipsnap3a, Nisch, Nptx2, Nrarp, Nup160, Ostc, Pdcl3, Pfn2, Pgs1, Pid1, Pik3ap1, Plekhh1, Pmpca, Prnp, Pros1, Prpf4, Psmd5, Ptpn7, Rapgef2, Reck, Rfk, Rnf11l2, Rnf146, Rnf5, Rorb, Scgb1d2, Sesn1, Sfi1, Sgta, Slc12a1, Slc24a3, Slc30a1, Slc9a6, Slco2a1, Smad2, Smarca1, Spata31, Sptbn1, Strn, Taf1, Tbc1d25, Tceal8, Tdg, Tgfb3, Timp3, Tln2, Tmem41b, Tmtc2, Tspan4, Ttc13, Tulp2, Ube2d1, Usp11, Vamp8, Vangl1, Vcl, Wls, Wnk3, Ypel1, Zbtb22, Zfpm1, Zfp655, Zfp668 (PMID 21061450)
- Akt2, Akt3, Ap3m2, App, Arf3, Atf2, B4galt1, Bag6, Bcl10, Bcl2l1, Bcl2l11, C9, Cdkn1b, Cebpg, Cel, Chp1, Clint1, Cltc, Clu, Csnk1a1, Csnk1d, Cttn, Dbp, Dhcr7, E2f5, Egr3, Eloa, Eno2, Epn2, Esr1, Fah, Gapdh, Gata4, Gata6, Gdi2, Hk1, Hk2, Igf2, Jak2, Lyn, Mapk1, Mapk3, Mapk10, Mapk8ip1, Mxi1, Nab1, Nampt, Nfia, Nr2f2, Nr4a1, Pak2, Pfkfb2, Pla2g1b, Pla2g4a, Plcb3, Pou2f3, Prkar2a, Rab5a, Rab7a, Rnf4, Ros1, Sec14l2, Smad4, Snrk, Snx16, Soat1, Stat3, Stk17b, Stx2, Stx5, Stx6, Stxbp1, Sycp1, Tfrc, Thra, Tle4, Tmed2, Tp53, Vldlr, Wt1, Yy1, Zfp111 (PMID 19643169)
- Acat1, Cyp11a1, Hsd3b2, Nr5a2, Prl, Ptgfr, Scarb1, Star (PMID 21427058)
- Casp2, Hmga2, Mir125a, Mir134, Mir188, Mir320a, Mir451a, Mir760 (PMID 22008535)
- Gstp1, Hspa1b, Igfbp3 (PMID 16141653)
- Mir128-1, Mir423 (PMID 32418910)
- Prdx2, Sqstm1 (PMID 9681501)

Methyl cellosolve results in decreased expression of mRNA:
- Alb, Bcl11a, Ccl27, Coq6, Cyp11a1, Cyp17a1, Fam8a1, Fcrla, Gigyf1, Hao2, Hook3, Hsd3b1, Letm2, Mcm3ap, Npas2, Prlr, Rarres2, Slc27a3, Tbc1d7, Zfp609 (PMID 21061450)
- Aurka, Birc5, Csnk2a1, Dync1li1, Fbxo2, Hmgb2, Id2, Map3k12, Mta1, Nbn, Sycp1, Sycp2, Sync, Tfpt (PMID 19643169)
- Mir106b, Mir141, Mir18a, Mir19a, Mir20a, Mir363, Mir449a, Mir93 (PMID 22008535)
- Akr1c3, Ptgfr (PMID 21427058)
- Plk1 (PMID 9681501)

Methyl cellosolve results in decreased expression of protein:
- Apoh, Ces1d, Dpysl2, Dpysl3, Gapdh, Gc, Lmna, Pdha1, Pdia6, Pgm1, Phgdh, Pkm, Psmc3, St13, Stmn1, Tagln, Tpm1, Tst, Vim (PMID 15928459)
- Gpt (PMID 32418910)

Methyl cellosolve results in increased expression of protein:
- Anxa5, Atp5f1a, Cbr1, Eno1, Hibadh, Pebp1, Prdx6, Tubb2b, Uchl1 (PMID 15928459)
- Cyp11a1, Prl, Scarb1, Star (PMID 21427058)
- Cttn (PMID 19643169)

Methyl cellosolve metabolite results in increased expression of protein:
- Akap11, Mylk, Prkcg, Prkcz, Prkd1 (PMID 11794376)

Methyl cellosolve results in decreased activity of protein:
- Ache, Alad (PMID 8296314)

Methyl cellosolve affects the expression of mRNA:
- Cav1, Ccnd3 (PMID 19643169)

Methyl cellosolve metabolite results in increased phosphorylation of protein:
- Hsp90b1 (PMID 11794376)

Methyl cellosolve metabolite affects the expression of protein:
- Src (PMID 11794376)

Methyl cellosolve affects the expression of protein:
- Tf (PMID 15928459)

Interactions in context:
- methyl cellosolve inhibits the reaction [Bromocriptine results in increased expression of AKR1C3 mRNA] (PMID 21427058)
- Bromocriptine inhibits the reaction [methyl cellosolve results in increased expression of CYP11A1 mRNA] (PMID 21427058)
- Bromocriptine affects the reaction [methyl cellosolve results in increased expression of NR5A2 mRNA] (PMID 21427058)
- Bromocriptine inhibits the reaction [methyl cellosolve results in increased expression of PRL protein] (PMID 21427058)
- Bromocriptine inhibits the reaction [methyl cellosolve results in increased expression of SCARB1 mRNA] (PMID 21427058)

Effects on cell and tissue processes:
- methyl cellosolve results in decreased flagellated sperm motility, in Testis, Spermatozoa (PMID 30768127)
- methyl cellosolve affects miRNA metabolic process, in Testis, Spermatozoa (PMID 30768127)
- Fomepizole inhibits the reaction [methyl cellosolve results in increased negative regulation of immune response] (PMID 1526376)
- methyl cellosolve results in increased negative regulation of immune response (PMID 1526376)
- methyl cellosolve results in decreased spermatid development, in Testis (PMID 30768127)
- methyl cellosolve affects spermatogenesis, in Spermatozoa (PMID 32418910)
- methyl cellosolve results in increased vacuole organization, in Sertoli Cells (PMID 32418910)
